MNXR204871: reaction in the MetaNetX namespace

Reaction: 2 UDP (MNXM1102128) + kynurenate (MNXM1113) = N(4)-{N-acetyl-beta-D-glucosaminyl-(1->2)-alpha-D-mannosyl-(1->3)-[N-acetyl-beta-D-glucosaminyl-(1->2)-alpha-D-mannosyl-(1->6)]-beta-D-mannosyl-(1->4)-N-acetyl-beta-D-glucosaminyl-(1->4)-[alpha-L-fucosyl-(1->6)]-N-acetyl-beta-D-glucosaminyl}-L-asparagine (MNXM1103564) + 2 UDP-alpha-D-galactose (MNXM1104754)
Not balanced or not checked.
Compounds:
- UDP (MNXM1102128; chebi:58223), C9H11N2O12P2, charge -3, SMILES O=C1C=CN([C@@H]2O[C@H](COP(=O)([O-])OP(=O)([O-])[O-])[C@@H](O)[C@H]2O)C(=O)N1
- kynurenate (MNXM1113; chebi:58454), C10H6NO3, charge -1, SMILES O=C([O-])C1=NC2=C(C=CC=C2)C(O)=C1
- N(4)-{N-acetyl-beta-D-glucosaminyl-(1->2)-alpha-D-mannosyl-(1->3)-[N-acetyl-beta-D-glucosaminyl-(1->2)-alpha-D-mannosyl-(1->6)]-beta-D-mannosyl-(1->4)-N-acetyl-beta-D-glucosaminyl-(1->4)-[alpha-L-fucosyl-(1->6)]-N-acetyl-beta-D-glucosaminyl}-L-asparagine (MNXM1103564; chebi:32984), C60H100N6O42, charge 0, SMILES CC(=O)N[C@@H]1[C@@H](O)[C@H](O[C@@H]2O[C@H](CO)[C@@H](O[C@@H]3O[C@H](CO[C@H]4O[C@H](CO)[C@@H](O)[C@H](O)[C@@H]4O[C@@H]4O[C@H](CO)[C@@H](O)[C@H](O)[C@H]4NC(C)=O)[C@@H](O)[C@H](O[C@H]4O[C@H](CO)[C@@H](O)[C@H](O)[C@@H]4O[C@@H]4O[C@H](CO)[C@@H](O)[C@H](O)[C@H]4NC(C)=O)[C@@H]3O)[C@H](O)[C@H]2NC(C)=O)[C@@H](CO[C@@H]2O[C@@H](C)[C@@H](O)[C@@H](O)[C@@H]2O)O[C@H]1NC(=O)C[C@H](N)C(=O)O
- UDP-alpha-D-galactose (MNXM1104754; chebi:66914), C15H22N2O17P2, charge -2, SMILES O=C1C=CN([C@@H]2O[C@H](COP(=O)([O-])OP(=O)([O-])O[C@H]3O[C@H](CO)[C@H](O)[C@H](O)[C@H]3O)[C@@H](O)[C@H]2O)C(=O)N1

The same reaction in each source database:
- VMH G14Tg: 2 UDP-D-galactose(2-) + N4-{N-Acetyl-beta-D-glucosaminyl-(1,2)-alpha-D-mannosyl-(1,3)-[N-acetyl-beta-D-glucosaminyl-(1,2)-alpha-D-mannosyl-(1,6)]-beta-D...  => 2 h + 2 UDP + {[galactosyl-(1,4)-N-Acetyl-glucosaminyl-(1,2)-mannosyl-(1,3)-],[N-acetyl-glucosaminyl-(1,2)-mannosyl-(1,6)-]mannosyl-(1,4)-N-ac...
